TEX9 (testis expressed 9)
Signalling relations curated in SPIKE. Organism: Homo sapiens.

- Interacts with: CCDC112 (Y2H) [PMID 16189514, 17145710]